Organism: Escherichia coli (strain K12)

Member: D-allulose-6-phosphate 3-epimerase, gene alsE (b4085), UniProt P32719, EC 5.1.3.-
  D-allulose 6-phosphate = keto-D-fructose 6-phosphate [RHEA:28426] PMID:18700786
  Cofactors: Co(2+), Mn(2+), Zn(2+)
  Function: Catalyzes the reversible epimerization of D-allulose 6-phosphate to D-fructose 6-phosphate. Can also catalyze with lower efficiency the reversible epimerization of D-ribulose 5-phosphate to D-xylulose 5-phosphate.
  Evidence for the pathway: experimental (PMID:18700786)
Member: D-allose kinase, gene alsK (b4084), UniProt P32718, EC 2.7.1.55
  D-allose + ATP = D-allose 6-phosphate + ADP + H(+) [RHEA:14805] PMID:17979299
  Evidence for the pathway: by sequence model

Pathway: D-allose degradation (carbohydrate degradation) in Escherichia coli (strain K12).
